EC 1.8.3.4, methanethiol oxidase (SABIO-RK enzyme)
Other names: methanethiol:oxygen oxidoreductase; methylmercaptan oxidase; methyl mercaptan oxidase; (MM)-oxidase; MT-oxidase
Class: Oxidoreductases > Acting on a sulfur group of donors > With oxygen as acceptor

Reactions measured:
- H2O + O2 + Methanethiol <-> H2O2 + Formaldehyde + Hydrogen sulfide